Pathway from Ambient Heat Exposure to Behavioral Problems at Ages 4 and 5 Through Progesterone Level at Age 3 by High and Low Air Pollutant (Multi-Group Model)
Prenatal Heat and Air Pollution Exposure Alter Progesterone and Child Behavior: A Longitudinal Study. Yoko Nomura, et al. Environ Res. 2025 Nov 15;285(Pt 4). PMC12421829, F3

3A. NO2; 3B. PM2.5Model Fit Indices for NO2 (Figure 3A)CFI: .924TLI: .904RMSEA: .047X2(261)=336.09.25, p=.001Model Fit Indices for PM2.5 (Figure 3B)CFI: .906TLI: .881RMSEA: .051X2(261)=356.09.71, p<.001
